EC 3.4.11.2: membrane alanyl aminopeptidase (BRENDA) (part 5 of 21)
Reaction: Release of an N-terminal amino acid, Xaa-/-Yaa- from a peptide, amide or arylamide. Xaa is preferably Ala, but may be most amino acids including Pro (slow action). When a terminal hydrophobic residue is followed by a prolyl residue, the two may be released as an intact Xaa-Pro dipeptide

Substrates and products (continued):
- L-methionine 4-methylcoumaryl-7-amide + H2O -> L-methionine + 7-amino-4-methylcoumarin (Met-MCA); Rattus norvegicus [Shibata 2016]
- L-neopentyl-Gly-7-amido-4-carbamoylmethylcoumarin + H2O -> L-neopentyl-Gly + 7-amino-4-carbamoylmethylcoumarin; Neisseria meningitidis [Weglarz-Tomczak 2013]
- L-Nle-7-amido-4-carbamoylmethylcoumarin + H2O -> L-Nle + 7-amino-4-carbamoylmethylcoumarin; Neisseria meningitidis [Weglarz-Tomczak 2013]
- L-Nva-7-amido-4-carbamoylmethylcoumarin + H2O -> L-Nva + 7-amino-4-carbamoylmethylcoumarin; Neisseria meningitidis [Weglarz-Tomczak 2013]
- L-Phe-2-naphthylamide + H2O -> L-Phe + 2-naphthylamine; Homo sapiens, Citrullus lanatus subsp. vulgaris [Lalu 1986, McClellan 1980, Barth 2005]
- L-Phe-4-nitroanilide + H2O -> L-Phe + 4-nitroaniline; Streptococcus salivarius, Citrullus lanatus subsp. vulgaris [Midwinter R.G.; Pritchard 1994, Barth 2005]
- L-Phe-4-nitroanilide + H2O -> L-Phe + 4-nitroaniline (6.8% of the activity with L-Lys-4-nitroanilide); Streptomyces sp. [Hatanaka 2007]
- L-Phe-4-nitroanilide + H2O -> L-Phe + 4-nitroaniline (slow activity); Streptomyces lividans [Butler 2004]
- L-Phe-7-amido-4-carbamoylmethylcoumarin + H2O -> L-Phe + 7-amino-4-carbamoylmethylcoumarin; Neisseria meningitidis [Weglarz-Tomczak 2013]
- L-Phe-7-amido-4-carbamoylmethylcoumarin + H2O -> L-Phe + 7-amino-4-carbamoylmethylcoumarin (76% of the activity with L-Ala-7-amido-4-carbamoylmethylcoumarin); Rattus norvegicus [Shibata 2016]
- L-Phe-L-Arg + H2O -> L-Phe + L-Arg (51.8fold as active as L-Lys-L-Lys); Streptomyces sp. [Hatanaka 2007]
- L-Phe-L-Phe + H2O -> L-Phe (39.2fold as active as L-Lys-L-Lys); Streptomyces sp. [Hatanaka 2007]
- L-Phe-L-Phe + H2O -> L-Phe + L-Phe; Escherichia coli [Addlagatta 2008]
- L-phenylalanine 4-methylcoumaryl-7-amide + H2O -> L-phenylalanine + 7-amino-4-methylcoumarin (Phe-MCA); Rattus norvegicus [Shibata 2016]
- L-Pro-2-naphthylamide + H2O -> L-Pro + 2-naphthylamine (16.1% of the activity with L-Ala-2-naphthylamide); Bos taurus [Migita 2006]
- L-Pro-4-nitroanilide + H2O -> L-Pro + 4-nitroaniline (low activity); Bombyx mori, Streptomyces lividans [Adang 2004, Butler 2004]
- L-Pro-7-amido-4-methylcoumarin + H2O -> 7-amino-4-methylcoumarin + L-Pro (assay at pH 8.0, 37°C); Escherichia coli [Bhosale 2010]
- L-propargyl-Gly-7-amido-4-carbamoylmethylcoumarin + H2O -> L-propargyl-Gly + 7-amino-4-carbamoylmethylcoumarin; Neisseria meningitidis [Weglarz-Tomczak 2013]
- L-Ser-2-naphthylamide + H2O -> L-Ser + 2-naphthylamine (low activity); Cucumis sativus [Yamauchi 2001]
- L-Ser-4-nitroanilide + H2O -> L-Ser + 4-nitroaniline (slow activity); Streptomyces lividans [Butler 2004]
- L-Thr-2-naphthylamide + H2O -> L-Thr + 2-naphthylamine; Homo sapiens [McClellan 1980]
- L-Thr-7-amido-4-methylcoumarin + H2O -> 7-amino-4-methylcoumarin + L-Thr (assay at pH 8.0, 37°C); Escherichia coli [Bhosale 2010]
- L-Trp-7-amido-4-methylcoumarin + H2O -> 7-amino-4-methylcoumarin + L-Trp (assay at pH 8.0, 37°C); Escherichia coli [Bhosale 2010]
- L-Tyr-2-naphthylamide + H2O -> L-Tyr + 2-naphthylamine; Homo sapiens, Citrullus lanatus subsp. vulgaris [Lalu 1986, Barth 2005]
- L-Tyr-4-nitroanilide + H2O -> L-Tyr + 4-nitroaniline; Citrullus lanatus subsp. vulgaris [Barth 2005]
- L-Tyr-7-amido-4-carbamoylmethylcoumarin + H2O -> L-Tyr + 7-amino-4-carbamoylmethylcoumarin; Neisseria meningitidis [Weglarz-Tomczak 2013]
- L-Tyr-7-amido-4-methylcoumarin + H2O -> 7-amino-4-methylcoumarin + L-Tyr (assay at pH 8.0, 37°C); Escherichia coli [Bhosale 2010]
- L-Tyr-Gly + H2O -> L-Tyr + Gly; Cavia porcellus [Shang 2008a]
- L-Tyr-L-Arg + H2O -> L-Tyr + L-Arg (best substrate among dipeptides, 57.9fold as active as L-Lys-L-Lys); Streptomyces sp. [Hatanaka 2007]
- L-Tyr-L-Phe + H2O -> L-Tyr + L-Phe; Escherichia coli [Addlagatta 2008]
- L-Val-2-naphthylamide + H2O -> L-Val + 2-naphthylamine; Homo sapiens [McClellan 1980]
- L-Val-4-nitroanilide + H2O -> L-Val + 4-nitroaniline; Aedes aegypti [Chen 2009]
- L-Val-4-nitroanilide + H2O -> L-Val + 4-nitroaniline (low activity); Bombyx mori [Adang 2004]
- L-Val-4-nitroanilide + H2O -> L-Val + 4-nitroaniline (very low activity); Bombyx mori [Shitomi 2006]
- Leu-2-naphthylamide + H2O -> Leu + 2-naphthylamine; Homo sapiens, Rattus norvegicus, Escherichia coli [Menrad 1993, Lalu 1986, Gros 1985, McClellan 1980, Gray 1977, Wojnarowska 1975, Yoshimoto 1988]
- Leu-4-methylcoumarin 7-amide + H2O -> Leu + 7-amino-4-methylcoumarin; Streptococcus salivarius [Midwinter R.G.; Pritchard 1994]
- Leu-Ala + H2O -> Leu + Ala; Rattus norvegicus [Kim 1976]
- Leu-beta-naphthylamide + H2O -> Leu + beta-naphthylamine (16% activity compared to Ala-beta-naphthylamide); Bos taurus [Migita 2006]
- Leu-enkephalin-L-Tyr-Gly + H2O -> Leu + enkephalin-L-Tyr-Gly; Homo sapiens [Mina-Osorio 2008]
- Leu-Gly + H2O -> Leu + Gly; Rattus norvegicus, Escherichia coli [Wojnarowska 1975, Yoshimoto 1988]
- Leu-p-nitroanilide + H2O -> Leu + p-nitroaniline; Sus scrofa, Lactococcus lactis, Bombyx mori, Manduca sexta [Schalk 1994, Exterkate 1992, Hua 1998, Tomita 1994, Denholf 1997]
- Leu5-enkephalin + H2O -> tyrosin + (2-5)Leu5-enkephalin; Sus scrofa, Rattus norvegicus [Luciani 1998, Terashima 1995, Gros 1985]
- leucine enkephalin + H2O -> ? (model peptide drug); Sus scrofa [Bernkop-Schnurch 2001]
- LVVYPWTQRF + H2O -> L-Leu + VVYPWTQRF (i.e. LVV-H7, human hemorphin); Sus scrofa [John 2008]
- Lys-4-methylcoumarin 7-amide + H2O -> Lys + 7-amino-4-methylcoumarin; Streptococcus salivarius [Midwinter R.G.; Pritchard 1994]
- Lys-4-nitroanilide + H2O -> Lys + 4-nitroaniline; Brucella melitensis, Brucella melitensis 16M [Contreras-Rodriguez 2003]
- Lys-beta-naphthylamide + H2O -> Lys + beta-naphthylamine (6.7% activity compared to Ala-beta-naphthylamide); Bos taurus [Migita 2006]
- Lys-des-Arg9-bradykinin + H2O -> ?; Homo sapiens [Mina-Osorio 2008]
- Lys-p-nitroanilide + H2O -> Lys + p-nitroaniline; Lactococcus lactis [Exterkate 1992]
- lysyl-bradykinin + H2O -> ?; Homo sapiens [Mina-Osorio 2008]
- Met-2-naphthylamide + H2O -> Met + 2-naphthylamine; Escherichia coli [Yoshimoto 1988]
- Met-beta-naphthylamide + H2O -> Met + beta-naphthylamine (8.9% activity compared to Ala-beta-naphthylamide); Bos taurus [Migita 2006]
- Met-enkephalin-L-Tyr-Gly + H2O -> Met + enkephalin L-Tyr-Gly; Homo sapiens [Mina-Osorio 2008]
- Met5-enkephalin + H2O -> tyrosin + (2-5)Met5-enkephalin; Sus scrofa, Rattus norvegicus [Terashima 1995, Gros 1985]
- oxidized insulin B chain + H2O -> ? (assay at pH 8.0, 37°C); Escherichia coli [Bhosale 2010]
- Phe-Gly + H2O -> Phe + Gly; Rattus norvegicus [Gros 1985, Erickson 1983, Kim 1976]
- Pro-beta-naphthylamide + H2O -> Pro + beta-naphthylamine (16.1% activity compared to Ala-beta-naphthylamide); Bos taurus [Migita 2006]
- Ser-beta-naphthylamide + H2O -> Ser + beta-naphthylamine; Homo sapiens [McClellan 1980]
- Ser-beta-naphthylamide + H2O -> Ser + beta-naphthylamine (1.4% activity compared to Ala-beta-naphthylamide); Bos taurus [Migita 2006]
- the aminopeptidase N3 is a putative receptor for Bacillus thuringiensis insecticidal Cry1Ac toxin; products: (not stated); Helicoverpa armigera [Wang 2005a]
- tripeptides + H2O -> dipeptides + amino acids; Rattus norvegicus, Streptococcus salivarius [Tate 1985, Midwinter R.G.; Pritchard 1994, Wojnarowska 1975]
- tripeptides + H2O -> dipeptides + amino acids (not: Gly-Pro-Ala); Escherichia coli [Yoshimoto 1988]
- tuftsin + H2O -> ? (the first peptidic bond of this tuftsin is hydrolyzed by CD13, generating an antagonist that competes for receptor binding and thus regulating tuftsin functions); Homo sapiens [Mina-Osorio 2008]
- Type IV collagen + H2O -> ?; Homo sapiens [Mina-Osorio 2008]
- VVYPWTQRF + H2O -> L-Val + VYPWTQRF (i.e. VV-H7, fragment of human hemorphin. 43% of the activity with LVVYPWTQRF); Sus scrofa [John 2008]
- VYPWTQRF + H2O -> L-Val + YPWTQRF (i.e. V-H7, fragment of human hemorphin. 46% of the activity with LVVYPWTQRF); Sus scrofa [John 2008]

Metals and ions:
- APN96 is not affected by Co2+, Cu2+, and Ca2+; Bombyx mori [Shitomi 2006]
- metallopeptidase; Cucumis sativus, Gallus gallus, Homo sapiens, Mus musculus [Yamauchi 2001, Sihn 2006, Mina-Osorio 2005, Kasman 2005]
- metallopeptidase, no or poor inhibition by Co2+ and Mg2+; Brucella melitensis [Contreras-Rodriguez 2003]
- metalloprotease; Homo sapiens [Thielitz 2004]
- no effect by F-; Bos taurus [Migita 2006]
- no or poor effects by 1 mM of Mg2+ and Ca2+; Rattus norvegicus [Shibata 2016]
- the enzyme is not affected by Ca2+, Zn2+, and Mg2+; Heterodera glycines [Masler 2004]
- Ca2+; Caenorhabditis elegans [Masler 2004]
- Ca2+ (10 mM, relative activity: 121%, compared to no cation: 100%); Trypanosoma congolense [Pillay 2013]
- Ca2+ (10 mM, relative activity: 137%, compared to no cation: 100%); Trypanosoma congolense [Pillay 2013]
- Ca2+ (144% activity in the presence of 1 mM); Bos taurus [Migita 2006]
- Ca2+ (44% activation at 1 mM); Bos taurus [Migita 2006]
- Ca2+ (increase of activity); Bombyx mori [Hua 1998]
- Cd2+ (no reactivation after inhibition by EDTA); Lactococcus lactis [Exterkate 1992]
- Cd2+ (reactivation after inhibition by EDTA); Rattus norvegicus [Gros 1985]
- Cl- (3.6fold activation at 1 M); Bos taurus [Migita 2006]
- Cl- (369% activity in the presence of 1 mM); Bos taurus [Migita 2006]
- Co2+; Caenorhabditis elegans [Masler 2004]
- Co2+ (1 mM, 149% of initial activity); Streptomyces sp. [Hatanaka 2007]
- Co2+ (10 mM, relative activity: 151%, compared to no cation: 100%); Trypanosoma congolense [Pillay 2013]
- Co2+ (10 mM, relative activity: 84%, compared to no cation: 100%); Trypanosoma congolense [Pillay 2013]
- Co2+ (increase of activity); Homo sapiens [Lalu 1986, McClellan 1980, Tokioka-Terao 1984]
- Co2+ (reactivation after inhibition by 1,10-phenanthroline); Escherichia coli [Yoshimoto 1988]
- Co2+ (reactivation after inhibition by EDTA); Lactococcus lactis, Rattus norvegicus [Exterkate 1992, Gros 1985]
- Co2+ (slight activation at 10 mM); Heterodera glycines [Masler 2004]
- Cu2+ (10 mM, leads to complete inhibition); Trypanosoma congolense [Pillay 2013]
- Cu2+ (10 mM, relative activity: 12%, compared to no cation: 100%); Trypanosoma congolense [Pillay 2013]
- F- (107% activity in the presence of 1 mM); Bos taurus [Migita 2006]
- Fe2+ (10 mM, relative activity: 126%, compared to no cation: 100%); Trypanosoma congolense [Pillay 2013]
- Fe2+ (10 mM, relative activity: 139%, compared to no cation: 100%); Trypanosoma congolense [Pillay 2013]
- Fe2+ (5 mol per mol of enzyme); Escherichia coli [Golich 2006]
- Mg2+; Caenorhabditis elegans [Masler 2004]
- Mg2+ (10 mM, relative activity: 107%, compared to no cation: 100%); Trypanosoma congolense [Pillay 2013]
- Mg2+ (10 mM, relative activity: 149%, compared to no cation: 100%); Trypanosoma congolense [Pillay 2013]
- Mg2+ (increase of activity); Bombyx mori [Hua 1998]
- Mn2+ (10 mM, relative activity: 140%, compared to no cation: 100%); Trypanosoma congolense [Pillay 2013]
- Mn2+ (10 mM, relative activity: 158%, compared to no cation: 100%); Trypanosoma congolense [Pillay 2013]
- Mn2+ (reactivation after inhibition by EDTA); Lactococcus lactis, Rattus norvegicus [Exterkate 1992, Gros 1985]
- Ni2+ (10 mM, relative activity: 133%, compared to no cation: 100%); Trypanosoma congolense [Pillay 2013]
- Ni2+ (10 mM, relative activity: 141%, compared to no cation: 100%); Trypanosoma congolense [Pillay 2013]
- Ni2+ (no reactivation after inhibition by EDTA); Lactococcus lactis [Exterkate 1992]
- Ni2+ (reactivation after inhibition by EDTA); Homo sapiens [Lalu 1986]
- nitrate (3.25fold activation at 1 M); Bos taurus [Migita 2006]
- NO3- (325% activity in the presence of 1 mM); Bos taurus [Migita 2006]
- Zinc (metalloprotease, contains the HEXXH motif); Aedes aegypti [Pootanakit 2003]
- Zn2+; Homo sapiens, Sus scrofa, Oryctolagus cuniculus, Rattus norvegicus, Caenorhabditis elegans [Luciani 1998, Feracci 1980, Watt 1989, Masler 2004]
- Zn2+ (0.1 mol per mole of enzyme); Escherichia coli [Golich 2006]
- Zn2+ (10 mM, relative activity: 117%, compared to no cation: 100%); Trypanosoma congolense [Pillay 2013]
- Zn2+ (10 mM, relative activity: 84%, compared to no cation: 100%); Trypanosoma congolense [Pillay 2013]
- Zn2+ (2 mol Zn per mol enzyme); Rattus norvegicus, Sus scrofa [Tate 1985, Maroux 1973]
- Zn2+ (APN is a Zn2+-dependent ectopeptidase); Homo sapiens [Cui 2010]
- Zn2+ (at concentrations between 0.1 and 0.3 mM reactivation after inhibition by 1,10-phenanthroline, inhibitory at higher concentrations); Escherichia coli [Yoshimoto 1988]
- Zn2+ (contains one Zn2+ per molecule); Neisseria meningitidis [Nocek 2007]
- Zn2+ (contains zinc); Escherichia coli [Addlagatta 2008]
- Zn2+ (content: 0.72 mol/mol protein); Bombyx mori [Hua 1998]
- Zn2+ (coordinated by residues H297, H301, E320, and a water molecule); Escherichia coli [Ito 2006]
- Zn2+ (dependent on); Homo sapiens, Sus scrofa [Roecken 2005, Shang 2008b, Li 2009a, Li 2009b, Mawrin 2009, Morikawa 2009, Zhang 2008b, Gabrilovac 2008, Cai 2008, Kuehlmann 2009, Li 2009c, Mina-Osorio 2008]
- Zn2+ (enzyme contains a consensus zinc-binding/gluzincin motif HEXXHX18E); Plutella xylostella [Nakanishi 2002]
- Zn2+ (enzyme contains a consensus zinc-binding/gluzincin motif HEXXHX18E, residues 371-394); Bombyx mori [Nakanishi 2002]
- Zn2+ (essential); Sus scrofa [Li 2008]
- Zn2+ (increase of activity at concentrations below 0.1 mM); Bombyx mori [Hua 1998]
- Zn2+ (metallopeptidase); Bombyx mori [Adang 2004]
- Zn2+ (metallopeptidase, zinc-binding motif HELAH); Streptomyces lividans [Butler 2004]
- Zn2+ (reactivation after inhibition by EDTA); Homo sapiens, Lactococcus lactis, Rattus norvegicus [Lalu 1986, Exterkate 1992, Gros 1985]
- Zn2+ (required); Acyrthosiphon pisum [Linz 2015]
- Zn2+ (required for activity, best at 0.05 mM); Saccharomyces cerevisiae [Caprioglio 2004]
- Zn2+ (the enzyme contains a typical zinc-binding motif HEXXH, one Zn2+ per subunit); Rattus norvegicus [Turner 2004]
- Zn2+ (the enzyme contains the zinc binding motif HEXXH); Novosphingobium capsulatum [Byun 2001]
- Zn2+ (the enzyme contains the zinc-binding/gluzincin motif HEX2HX18E); Trichoplusia ni [Wang 2005b]
- Zn2+ (the enzyme possesses a central Zn2+ coordination site H1EXXHX18E24); Heliothis virescens [Adang 2004]
- Zn2+ (the protein has a zinc-binding motif (HEIAH)); Anopheles gambiae [Zhang 2008a]
- Zn2+ (zinc metallopeptidase); Rattus norvegicus, Sus scrofa [Noble 2000]
- Zn2+ (zinc-dependent enzyme); Sus scrofa [Liu 2009a]
- Zn2+ (zinc-dependent metalloprotease); Sus scrofa [Nam 2010]
- Zn2+ (zinc-metalloendopeptidase, contains the conserved zinc-binding motif HEXXH, i.e. HEALH-X18E, binds to the active site); Homo sapiens [Xu 2005]
- Zn2+ (zinc-metallopeptidase); Homo sapiens, Sus scrofa, Mus musculus [Lendeckel 2004, Shim 2004, Aozuka 2004, Kehlen 2004]
- Zn2+ (zinc-metallopeptidase, Zn2+ binds to the active site); Homo sapiens, Sus scrofa [Turner 2004]
- Zn2+ (zinc-metallopeptidase, zinc binding motif HEXXH); Homo sapiens [Bauvois 2006]
- Zn2+ the enzyme contains the zinc-binding motif HEXXHX18E; Helicoverpa armigera [Wang 2005a]

References:
[Luciani 1998] Luciani, N.; Marie-Claire, C.; Ruffet, E.; Beaumont, A.; Roques, B.P.; Fournie-Zaluski, M.C. Characterization of Glu350 as a critical residue involved in the N-terminal amine binding site of aminopeptidase N (EC 3.4.11.2): insights into its mechanism of action (1998), Biochemistry, 37, 686-692.
[Schalk 1994] Schalk, C.; d'Orchymont, H.; Jauch, M.F.; Tarnus, C. 3-Amino-2-tetralone derivatives: novel potent and selective inhibitors of aminopeptidase-M (EC 3.4.11.2) (1994), Arch. Biochem. Biophys., 311, 42-46.
[Menrad 1993] Menrad, A.; Speicher, D.; Wacker, J.; Herlyn, M. Biochemical and functional characterization of aminopeptidase N expressed by human melanoma cells (1993), Cancer Res., 53, 1450-1455.
[Terashima 1995] Terashima, H.; Bunnett, N.W. Purification and characterization of aminopeptidase M from muscle and mucosa of the pig intestine (1995), J. Gastroenterol., 30, 696-704.
[Lalu 1986] Lalu, K.; Lampelo, S.; Vanha-Perttula, T. Characterization of three aminopeptidases purified from maternal serum (1986), Biochim. Biophys. Acta, 873, 190-197.
[Exterkate 1992] Exterkate, F.A.; De Jong.M.; De Veer G.J.C.M.; Baankreis, R. Location and characterization of aminopeptidase N in Lactococcus lactis subsp. cremoris HP (1992), Appl. Microbiol. Biotechnol., 37, 46-54.
[Tate 1985] Tate, S.S. Microvillus membrane peptidases that catalyze hydrolysis of cysteinylglycine and its derivatives (1985), Methods Enzymol., 113, 471-484.
[Gros 1985] Gros, C.; Giros, B.; Schwartz, J.C. Identification of aminopeptidase M as an enkephalin-inactivating enzyme in rat cerebral membranes (1985), Biochemistry, 24, 2179-2185.
[Midwinter R.G.; Pritchard 1994] Midwinter R.G.; Pritchard, G.G. Aminopeptidase N from Streptococcus salivarius subsp. thermophilus NCDO 573: purification and properties (1994), J. Appl. Bacteriol., 77, 288-295.
[Erickson 1983] Erickson, R.H.; Kim, Y.S. Interaction of purified brush-border membrane aminopeptidase N and dipeptidyl peptidase IV with lectin-sepharose derivatives (1983), Biochim. Biophys. Acta, 743, 37-42.
[McClellan 1980] McClellan, J.B.; Garner, C.W. Purification and properties of human intestine alanine aminopeptidase (1980), Biochim. Biophys. Acta, 613, 160-167.
[Hua 1998] Hua, G.; Tsukamoto, K.; Taguchi, R.; Tomita, M.; Miyajima, S.; Ikezawa, H. Characterization of aminopeptidase N from the brush border membrane of the larvae midgut of silkworm, Bombyx mori as a zinc enzyme [published erratum appears in Biochim Biophys Acta 1998 Sep 8;1387(1-2):486 (1998), Biochim. Biophys. Acta, 1383, 301-310.
[Feracci 1980] Feracci, H.; Maroux, S. Rabbit intestinal aminopeptidase N. Purification and molecular properties (1980), Biochim. Biophys. Acta, 599, 448-463.
[Gray 1977] Gray, G.M.; Santiago, N.A. Intestinal surface amino-oligopeptidases. I. Isolation of two weight isomers and their subunits from rat brush border (1977), J. Biol. Chem., 252, 4922-4928.
[Maroux 1973] Maroux, S.; Louvard, D.; Baratti, J. The aminopeptidase from hog intestinal brush border (1973), Biochim. Biophys. Acta, 321, 282-295.
[Kim 1976] Kim, Y.S.; Brophy, E.J. Rat intestinal brush border membrane peptidases. I. Solubilization, purification, and physicochemical properties of two different forms of the enzyme (1976), J. Biol. Chem., 251, 3199-3205.
[Tokioka-Terao 1984] Tokioka-Terao, M.; Hiwada, K.; Kokubu, T. Purification and characterization of aminopeptidase N from human plasma (1984), Enzyme, 32, 65-75.
[Wojnarowska 1975] Wojnarowska, F.; Gray, G.M. Intestinal surface peptide hydrolases: identification and characterization of three enzymes from rat brush border (1975), Biochim. Biophys. Acta, 403, 147-160.
[Tomita 1994] Tomita, M.; Obara, H.; Takesue, Y.; Tamura, H.O.; Miyajima, S.; Taguchi, R.; Ikezawa, H. The interaction of human serum albumin in the native and fully reduced states with apolipoprotein E, serum amyloid protein and very low density lipoproteins from human plasma (1994), Int. J. Biochem., 26, 977-986.
[Watt 1989] Watt, V.M.; Yip, C.C. Amino acid sequence deduced from a rat kidney cDNA suggests it encodes the Zn-peptidase aminopeptidase N (1989), J. Biol. Chem., 264, 5480-5487.
[Denholf 1997] Denholf, P.; Hendrickx, K.; Van Damme, J.; Jansens, S.; Peferoen, M.; Degheele, D.; Van Rie, J. Cloning and characterization of Manduca sexta and Plutella xylostella midgut aminopeptidase N enzymes related to Bacillus thuringiensis toxin-binding proteins (1997), Eur. J. Biochem., 248, 748-761.
[Yoshimoto 1988] Yoshimoto, T.; Tamesa, Y.; Gushi, K.; Murayama, N.; Tsuru, D. An aminopeptidase N from Escherichia coli HB1010: Purification and demonstration that the enzyme possesses arylamidase and peptidase activities (1988), Agric. Biol. Chem., 52, 217-225.
[Noble 2000] Noble, F.; Luciani, N.; Da Nacimento, S.; Lai-Kuen, R.; Bischoff, L.; Chen, H.; Fournie-Zaluski, M.C.; Roques, B.P. Binding propeties of a highly potent and selecive iodinated aminopeptidase N inhibitor appropriate for radioautography (2000), FEBS Lett., 467, 81-86.
[Nakanishi 2002] Nakanishi, K.; Yaoi, K.; Nagino, Y.; Hara, H.; Kitami, M.; Atsumi, S.; Miura, N.; Sato, R. Aminopeptidase N isoforms from the midgut of Bombyx mori and Plutella xylostella - their classification and the factors that determine their binding specificity to Bacillus thuringiensis Cry1A toxin (2002), FEBS Lett., 519, 215-220.
[Contreras-Rodriguez 2003] Contreras-Rodriguez, A.; Ramirez-Zavala, B.; Contreras, A.; Schurig, G.G.; Sriranganathan, N.; Lopez-Merino, A. Purification and characterization of an immunogenic aminopeptidase of Brucella melitensis (2003), Infect. Immun., 71, 5238-5244.
[Pootanakit 2003] Pootanakit, K.; Angsuthanasombat, C.; Panyim, S. Identification of two isoforms of aminopeptidase N in Aedes aegypti larval midgut (2003), J. Biochem. Mol. Biol., 36, 508-513.
[Byun 2001] Byun, T; Tang, M.; Sloma, A.; Brown, K.M.; Marumoto, C.; Fujii, M.; Blinkovsky, A.M. Aminopeptidase from Sphingomonas capsulata (2001), J. Biol. Chem., 276, 17902-17907.
[Bernkop-Schnurch 2001] Bernkop-Schnurch, A.; Zarti, H.; Walker, G.F. Thiolation of polycarbophil enhances its inhibition of intestinal brush border membrane bound aminopeptidase N (2001), J. Pharm. Sci., 90, 1907-1914.
[Barth 2005] Barth, A.; Siekel, P.; Sedlarova, E.; Valent, A.; Tokhtaeva, E. Study of immobilized and extracellular aminopeptidases of watermelon (2005), Acta Histochem., 107, 253-259.
[Lendeckel 2004] Lendeckel, U.; Bukowska, A.; Laettig, J.H.; Brandt, W. Alanyl-aminopeptidases in human T cells. Structures and functions (2004), Aminopeptidases in Biology and Disease (Hooper, N. M. ; Lendechel, U. , eds. ), 2, 201-227.
[Thielitz 2004] Thielitz, A.; Bukowska, A.; Wolke, C.; Vetter, R.; Lendeckel, U.; Wrenger, S.; Hashimoto, Y.; Ansorge, S.; Gollnick, H.; Reinhold, D. Identification of extra- and intracellular alanyl aminopeptidases as new targets to modulate keratinocyte growth and differentiation (2004), Biochem. Biophys. Res. Commun., 321, 795-801.
[Yamauchi 2001] Yamauchi, Y.; Ejiri, Y.; Tanaka, K. Purification of an aminopeptidase preferentially releasing N-terminal alanine from cucumber leaves and its identification as a plant aminopeptidase N (2001), Biosci. Biotechnol. Biochem., 65, 2802-2805.
[Migita 2006] Migita, K.; Nishimura, T. Purification and characterization of a Cl--activated aminopeptidase from bovine skeletal muscle (2006), Biosci. Biotechnol. Biochem., 70, 1110-1117.
[Shim 2004] Shim, J.S.; Lee, H.S.; Shin, J.; Kwon, H.J. Psammaplin A, a marine natural product, inhibits aminopeptidase N and suppresses angiogenesis in vitro (2004), Cancer Lett., 203, 163-169.
[Aozuka 2004] Aozuka, Y.; Koizumi, K.; Saitoh, Y.; Ueda, Y.; Sakurai, H.; Saiki, I. Anti-tumor angiogenesis effect of aminopeptidase inhibitor bestatin against B16-BL6 melanoma cells orthotopically implanted into syngeneic mice (2004), Cancer Lett., 216, 35-42.
[Xu 2005] Xu, W.; Li, Q. Progress in the development of aminopeptidase N (APN/CD13) inhibitors (2005), Curr. Med. Chem., 5, 281-301.
[Sihn 2006] Sihn, G.; Savary, K.; Michaud, A.; Fournie-Zaluski, M.C.; Roques, B.P.; Corvol, P.; Gasc, J.M. Aminopeptidase N during the ontogeny of the chick (2006), Differentiation, 74, 119-128.
[Wang 2005a] Wang, G.R.; Liang, G.M.; Wu, K.M.; Guo, Y.Y. Gene cloning and sequencing of aminopeptidase N3, a putative receptor for Bacillus thuringiensis insecticidal Cry1Ac toxin in Helicoverpa armigera (Lepidoptera: Noctuidae) (2005), Eur. J. Entomol., 102, 13-19.
[Caprioglio 2004] Caprioglio, D.R. Yeast aminopeptidases Ape2, Aap1' and Yin7 (2004), Handbook of Proteolytic Enzymes (Barrett, J. ; Rawlings, N. D. ; Woessner, J. F. , eds), 1, 316-318.
[Turner 2004] Turner, A.J. Membrane alanyl aminopeptidase (2004), Handbook of Proteolytic Enzymes (Barrett, J. ; Rawlings, N. D. ; Woessner, J. F. , eds. ), 1, 289-294.
[Adang 2004] Adang, M.J. Insect aminopeptidase N (2004), Handbook of Proteolytic Enzymes (Barrett, J. ; Rawlings, N. D. ; Woessner, J. F. , eds. ), 1, 296-299.
[Butler 2004] Butler, M.J. Aminopeptidase N (Streptomyces lividans) (2004), Handbook of Proteolytic Enzymes (Barrett, J. ; Rawlings, N. D. ; Woessner, J. F. , eds. ), 1, 322-323.
[Wang 2005b] Wang, P.; Zhang, X.; Zhang, J. Molecular characterization of four midgut aminopeptidase N isozymes from the cabbage looper, Trichoplusia ni (2005), Insect Biochem. Mol. Biol., 35, 611-620.
[Kehlen 2004] Kehlen, A.; Geisler, M.; Olsen, J.; Sablotzki, A.; Langner, J.; Riemann, D. IL-10 and TGF-beta differ in their regulation of aminopeptidase N/CD13 expression in monocytes (2004), Int. J. Mol. Med., 13, 877-882.
[Shitomi 2006] Shitomi, Y.; Hayakawa, T.; Hossain, D.M.; Higuchi, M.; Miyamoto, K.; Nakanishi, K.; Sato, R.; Hori, H. A novel 96-kDa aminopeptidase localized on epithelial cell membranes of Bombyx mori midgut, which binds to Cry1Ac toxin of Bacillus thuringiensis (2006), J. Biochem., 139, 223-233.
[Roecken 2005] Roecken, C.; Licht, J.; Roessner, A.; Carl-McGrath, S. Canalicular immunostaining of aminopeptidase N (CD13) as a diagnostic marker for hepatocellular carcinoma (2005), J. Clin. Pathol., 58, 1069-1075.
[Mina-Osorio 2005] Mina-Osorio, P.; Ortega, E. Aminopeptidase N (CD13) functionally interacts with FcgammaRs in human monocytes (2005), J. Leukocyte Biol., 77, 1008-1017.
[Bauvois 2006] Bauvois, B.; Dauzonne, D. Aminopeptidase-N/CD13 (EC 3.4.11.2) inhibitors: chemistry, biological evaluations, and therapeutic prospects (2006), Med. Res. Rev., 26, 88-130.
[Masler 2004] Masler, E.P. Comparison of alanine aminopeptidase activities in Heterodera glycines and Caenorhabditis elegans (2004), Nematology, 6, 223-229.
[Golich 2006] Golich, F.C.; Han, M.; Crowder, M.W. Over-expression, purification, and characterization of aminopeptidase N from Escherichia coli (2006), Protein Expr. Purif., 47, 634-639.
[Kasman 2005] Kasman, L.M. CD13/aminopeptidase N and murine cytomegalovirus infection (2005), Virology, 334, 1-9.
[Hatanaka 2007] Hatanaka, T.; Arima, J.; Uraji, M.; Uesugi, Y.; Iwabuchi, M. Characterization, cloning, sequencing, and expression of an aminopeptidase N from Streptomyces sp. TH-4 (2007), Appl. Microbiol. Biotechnol., 74, 347-356.
[Ito 2006] Ito, K.; Nakajima, Y.; Onohara, Y.; Takeo, M.; Nakashima, K.; Matsubara, F.; Ito, T.; Yoshimoto, T. Crystal structure of aminopeptidase N (proteobacteria alanyl aminopeptidase) from Escherichia coli and conformational change of methionine 260 involved in substrate recognition (2006), J. Biol. Chem., 281, 33664-33676.
[Shang 2008a] Shang, L.; Maeda, T.; Xu, W.; Kishioka, S. Evaluation of a novel aminopeptidase N inhibitor, in vitro, using two assay systems (2008), J. Enzyme Inhib. Med. Chem., 23, 198-205.
[John 2008] John, H.; John, S.; Forssmann, W.G. Kinetic studies on aminopeptidase M-mediated degradation of human hemorphin LVV-H7 and its N-terminally truncated products (2008), J. Pept. Sci., 14, 797-803.
[Nocek 2007] Nocek, B.; Mulligan, R.; Bargassa, M.; Collart, F.; Joachimiak, A. Crystal structure of aminopeptidase N from human pathogen Neisseria meningitidis (2007), Proteins Struct. Funct. Bioinform., 70, 273-279.
[Li 2008] Li, S.H.; Li, G.; Huang, H.M.; Xiong, F.; Liu, C.M.; Tu, G.G. The synthesis and preliminary activity assay in vitro of peptide-like derivatives as APN inhibitors (2008), Arch. Pharm. Res., 31, 1231-1239.
[Zhang 2008a] Zhang, R.; Hua, G.; Andacht, T.M.; Adang, M.J. A 106-kDa aminopeptidase is a putative receptor for Bacillus thuringiensis Cry11Ba toxin in the mosquito Anopheles gambiae (2008), Biochemistry, 47, 11263-11272.
[Addlagatta 2008] Addlagatta, A.; Gay, L.; Matthews, B.W. Structural basis for the unusual specificity of Escherichia coli aminopeptidase N (2008), Biochemistry, 47, 5303-5311.
[Shang 2008b] Shang, L.; Wang, Q.; Fang, H.; Mu, J.; Wang, X.; Yuan, Y.; Wang, B.; Xu, W. Novel 3-phenylpropane-1,2-diamine derivates as inhibitors of aminopeptidase N (APN) (2008), Bioorg. Med. Chem., 16, 9984-9990.
[Li 2009a] Li, X.; Wang, J.; Li, J.; Wu, J.; Li, Y.; Zhu, H.; Fan, R.; Xu, W. Novel aminopeptidase N inhibitors derived from antineoplaston AS2-5 (Part I) (2009), Bioorg. Med. Chem., 17, 3053-3060.
[Li 2009b] Li, X.; Wang, Y.; Wu, J.; Li, Y.; Wang, Q.; Xu, W. Novel aminopeptidase N inhibitors derived from antineoplaston AS2-5 (Part II) (2009), Bioorg. Med. Chem., 17, 3061-3071.
[Mawrin 2009] Mawrin, C.; Wolke, C.; Haase, D.; Krueger, S.; Firsching, R.; Keilhoff, G.; Paulus, W.; Gutmann, D.H.; Lal, A.; Lendeckel, U. Reduced activity of CD13/aminopeptidase N (APN) in aggressive meningiomas is associated with increased levels of SPARC (2009), Brain Pathol., 20, 200-210.
[Morikawa 2009] Morikawa, T.; Xie, H.; Wang, T.; Matsuda, H.; Yoshikawa, M. Acylated flavonol bisdesmosides, sinocrassosides A3-A7 and B3, with aminopeptidase N inhibitory activity from Sinocrassula indica (2009), Chem. Biodivers., 6, 411-420.
[Zhang 2008b] Zhang, X.; Xu, W. Aminopeptidase N (APN/CD13) as a target for anti-cancer agent design (2008), Curr. Med. Chem., 15, 2850-2865.
[Gabrilovac 2008] Gabrilovac, J.; Breljak, D.; Cupic, B. Regulation of aminopeptidase N (EC 3.4.11.2; APN; CD13) on the HL-60 cell line by TGF-beta1 (2008), Int. Immunopharmacol., 8, 613-623.
[Cai 2008] Cai, J.; Kehoe, O.; Smith, G.M.; Hykin, P.; Boulton, M.E. The angiopoietin/Tie-2 system regulates pericyte survival and recruitment in diabetic retinopathy (2008), Invest. Ophthalmol. Vis. Sci., 49, 2163-2171.
[Kuehlmann 2009] Kuehlmann, U.C.; Chwieralski, C.E.; van den Brule, S.; Roecken, C.; Reinhold, D.; Welte, T.; Buehling, F. Modulation of cytokine production and silica-induced lung fibrosis by inhibitors of aminopeptidase N and of dipeptidyl peptidase-IV-related proteases (2009), Life Sci., 84, 1-11.
[Li 2009c] Li, S.H.; Li, G.; Huang, H.M.; Xiong, F.; Mai, X.; Kuang, B.H.; Liu, C.M.; Tu, G.G. Synthesis of 1,3,4-thiadiazole derivatives as aminopeptidase N inhibitors (2009), Pharmazie, 64, 67-70.
[Mina-Osorio 2008] Mina-Osorio, P. The moonlighting enzyme CD13: old and new functions to target (2008), Trends Mol. Med., 14, 361-371.
[Bhosale 2010] Bhosale, M.; Pande, S.; Kumar, A.; Kairamkonda, S.; Nandi, D. Characterization of two M17 family members in Escherichia coli, Peptidase A and Peptidase B (2010), Biochem. Biophys. Res. Commun., 395, 76-81.
[Liu 2009a] Liu, Y.; Shang, L.; Fang, H.; Zhu, H.; Mu, J.; Wang, Q.; Wang, X.; Yuan, Y.; Xu, W. Design, synthesis, and preliminary studies of the activity of novel derivatives of N-cinnamoyl-L-aspartic acid as inhibitors of aminopeptidase N/CD13 (2009), Bioorg. Med. Chem., 17, 7398-7404.
[Cui 2010] Cui, S.X.; Qu, X.J.; Gao, Z.H.; Zhang, Y.S.; Zhang, X.F.; Zhao, C.R.; Xu, W.F.; Li, Q.B.; Han, J.X. Targeting aminopeptidase N (APN/CD13) with cyclic-imide peptidomimetics derivative CIP-13F inhibits the growth of human ovarian carcinoma cells (2010), Cancer Lett., 292, 153-162.
[Chen 2009] Chen, J.; Aimanova, K.G.; Pan, S.; Gill, S.S. Identification and characterization of Aedes aegypti aminopeptidase N as a putative receptor of Bacillus thuringiensis Cry11A toxin (2009), Insect Biochem. Mol. Biol., 39, 688-696.
[Nam 2010] Nam, E.; Lee, C. Contribution of the porcine aminopeptidase N (CD13) receptor density to porcine epidemic diarrhea virus infection (2010), Vet. Microbiol., 144, 41-50.
[Weglarz-Tomczak 2013] Weglarz-Tomczak, E.; Poreba, M.; Byzia, A.; Berlicki, L.; Nocek, B.; Mulligan, R.; Joachimiak, A.; Drag, M.; Mucha, A. An integrated approach to the ligand binding specificity of Neisseria meningitidis M1 alanine aminopeptidase by fluorogenic substrate profiling, inhibitory studies and molecular modeling (2013), Biochimie, 95, 419-428.
[Pillay 2013] Pillay, D.; Boulange, A.F.; Coustou, V.; Baltz, T.; Coetzer, T.H. Recombinant expression and biochemical characterisation of two alanyl aminopeptidases of Trypanosoma congolense (2013), Exp. Parasitol., 135, 675-684.
[Shibata 2016] Shibata, M.; Koike, M.; Kusumi, S.; Sato, N.; Uchiyama, Y. A specific tripeptidyl substrate for tripeptidyl peptidase activity is effectively hydrolyzed by alanyl aminopeptidase/aminopeptidase N/CD13 in the rat kidney (2016), Arch. Histol. Cytol., 76, 1-8 .
[Linz 2015] Linz, L.B.; Liu, S.; Chougule, N.P.; Bonning, B.C. In vitro evidence supports membrane alanyl aminopeptidase N as a receptor for a plant virus in the pea aphid vector (2015), J. Virol., 89, 11203-11212 .